Lipid IV(A) biosynthesis in Shewanella sediminis (strain HAW-EB3)

Class: Glycolipid biosynthesis

Sub-pathway: lipid IV(A) from (3R)-3-hydroxytetradecanoyl-[acyl-carrier-protein] and UDP-N-acetyl-alpha-D-glucosamine
Step 2 of 6: UDP-3-O-acyl-N-acetylglucosamine deacetylase, gene lpxC (Ssed_0415), UniProt A8FQA5, EC 3.5.1.108
  a UDP-3-O-[(3R)-3-hydroxyacyl]-N-acetyl-alpha-D-glucosamine + H2O = a UDP-3-O-[(3R)-3-hydroxyacyl]-alpha-D-glucosamine + acetate [RHEA:67816]
  Cofactors: Zn(2+)
  Evidence for the pathway: by sequence model
Step 6 of 6: Tetraacyldisaccharide 4'-kinase, gene lpxK (Ssed_2825), UniProt A8FX59, EC 2.7.1.130
  a lipid A disaccharide + ATP = a lipid IVA + ADP + H(+) [RHEA:67840]
  Function: Transfers the gamma-phosphate of ATP to the 4'-position of a tetraacyldisaccharide 1-phosphate intermediate (termed DS-1-P) to form tetraacyldisaccharide 1,4'-bis-phosphate (lipid IVA).
  Evidence for the pathway: by sequence model
